Text mining of the figure suggests these Homo sapiens genes: SAA1, PAM, CSK, IL6, RELA, TLR1, TLR2, TLR4

Caption: Proposed mechanism of serum amyloid A 1 (SAA1) induced muscle atrophy. SAA1 binds to muscular Toll‐like receptors (TLR) 2 and 4, which results in an activation of the canonical NF‐κB p65 pathway leading to NF‐κB p65/RelA phosphorylation and its translocation into the nucleus. In the nucleus, NF‐κB p65/RelA binds to NF‐κB response elements (NRE), which leads to increased expression and secretion of the pro‐inflammatory cytokine Il6. IL6 in turn induces expression and secretion of SAA1 resulting in a positive feedback loop. In addition, SAA1 causes an increase of MuRF1/Trim63 and Atrogin1/Fbxo32, which mediate muscle atrophy in sepsis. Anti‐TLR2 or anti‐TLR4 antibodies inhibit SAA1‐induced Il6 expression. The specific IκB kinase subunit IKK‐2 inhibitor BMS‐345541 inhibits SAA1‐induced and NF‐κB dependent gene expression, thereby reducing SAA1‐mediated atrophy and inhibiting the self‐augmenting SAA1‐IL6 feedback loop.
Paper: Serum amyloid A1 mediates myotube atrophy via Toll‐like receptors. Alexander Hahn, et al. J Cachexia Sarcopenia Muscle. 2020 Feb;11(1):103-119. PMC7015249, F9
Pathway figure: Serum amyloid A 1 (SAA1) induced muscle atrophy
